Aldh2, aldehyde dehydrogenase 2, mitochondrial (Mus musculus)
============================================================

Lipid-related gene in the LIPID MAPS Proteome Database (LMP001138). Gene ID 11669. UniProt P47738.

Synonyms: Ahd-5; Ahd5
Alternate names: aldehyde dehydrogenase, mitochondrial; ALDHI; AHD-M1; ALDH-E2; ALDH class 2
Map Location: 5 5 F-G1
EC Number: 1.2.1.3
Catalytic Activity: An aldehyde + NAD(+) + H(2)O = a carboxylate + NADH.
Function: Is capable of converting retinaldehyde to retinoic acid.
Induction: By retinoic acid; 3-5 fold increase.
Pathway: Alcohol metabolism; ethanol degradation; acetate from ethanol: step 2/2.
Similarity: Belongs to the aldehyde dehydrogenase family. {ECO:0000305}.
Subcellular Location: Mitochondrion matrix.
Subunit: Homotetramer. {ECO:0000250}.
KEGG pathways: Glycerolipid metabolism; Glycolysis / Gluconeogenesis; Pyruvate metabolism
GO function: aldehyde dehydrogenase (NAD) activity (IEA)
GO process: ethanol catabolic process (IEA)
GO component: mitochondrion (IDA)
Domains: Aldehyde dehydrogenase N-terminal domain; Aldehyde dehydrogenase domain; Aldehyde dehydrogenase, C-terminal; Aldehyde dehydrogenase, cysteine active site; Aldehyde dehydrogenase, glutamic acid active site; Aldehyde/histidinol dehydrogenase